Organism: Bos taurus
Type: enzyme
EC: 1.1.1.103
General function: Cell wall/membrane/envelope biogenesis
Specific function: Catalyzes the NAD(+)-dependent oxidation of L-threonine to 2-amino-3-ketobutyrate, mediating L-threonine catabolism.

## Pathways
Amino-acid degradation; Glycine from L-threonine: step 1/2; L-threonine degradation via oxydo-reductase pathway

## Associated metabolites
L-Threonine; NADH

Protein: L-threonine 3-dehydrogenase, mitochondrial (gene TDH, UniProt Q2KIR8, BMDBP00385)